Aldh9a1, aldehyde dehydrogenase 9, subfamily A1 (Mus musculus)

Lipid-related gene in the LIPID MAPS Proteome Database (LMP003156). Gene ID 56752. UniProt Q3TMT4.

Synonyms: AA139417; Abaldh; ESTM40; TMABA-DH; Tmabadh
Map Location: 1 1 H2
Similarity: Belongs to the aldehyde dehydrogenase family.
GO function: oxidoreductase activity, acting on the aldehyde or oxo group of donors, NAD or NADP as acceptor (IDA)
GO process: carnitine metabolic process (IDA)
GO component: cytosol (IDA); mitochondrion (IDA)
Domains: Aldehyde dehydrogenase N-terminal domain; Aldehyde dehydrogenase domain; Aldehyde dehydrogenase, C-terminal; Aldehyde dehydrogenase, cysteine active site; Aldehyde dehydrogenase, glutamic acid active site; Aldehyde/histidinol dehydrogenase